Relations of Homo sapiens MIA3 in Comparative Toxicogenomics Database, through Pathway Commons
Gene-to-gene relations here were derived automatically, often by joining two papers through a shared chemical. They need not mean that one gene acts on the other.

MIA3 has its expression controlled by FGF2 [PMID 37664457].
MIA3 has its state changed by OGA.
MIA3 is affected by 4,4'-sulfonyldiphenol [PMID 34186270]; Arsenic [PMID 25304211]; Bisphenol B [PMID 34186270]; FR900359 [PMID 37730182]; acrolein [PMID 32699268]; aflatoxin B1 [PMID 27153756]; alpha-pinene [PMID 32699268]; bisphenol A [PMID 25181051, 26063408, 29275510, 31601247, 34186270, 37567409]; bisphenol F [PMID 34186270]; butanal [PMID 26079696]; caffeine [PMID 35688186]; cyclosporin A [PMID 20106945, 25562108, 27989131]; endosulfan [PMID 26615145]; enzyme inhibitor [PMID 23301498]; ivermectin [PMID 32959892]; methyl methanesulfonate [PMID 23649840]; methylarsonous acid [PMID 23487506]; methylparaben [PMID 31745603]; ozone [PMID 32699268]; ribonucleotide; sodium arsenite [PMID 28595984, 29301061, 34032870]; sunitinib [PMID 31533062]; thimerosal [PMID 27188386]; urethane [PMID 28818685]; valproic acid [PMID 19101580, 23179753, 29154799].
MIA3 is affected by volatile organic compound [PMID 32699268].